Reaction: adenosine 3',5'-bisphosphate + choline sulfate + H(+) = 3'-phosphoadenylyl sulfate + choline
Mass and charge balanced.
Compounds:
- adenosine 3',5'-bisphosphate (MNXM1103458; chebi:58343), C10H11N5O10P2, charge -4, SMILES NC1=NC=NC2=C1N=CN2[C@@H]1O[C@H](COP(=O)([O-])[O-])[C@@H](OP(=O)([O-])[O-])[C@H]1O
- choline sulfate (MNXM1364530; chebi:16822), C5H13NO4S, charge 0, SMILES C[N+](C)(C)CCOS(=O)(=O)[O-]
- H(+) (MNXM1; mnx:PROTON), H, charge 1, SMILES [H+]
- 3'-phosphoadenylyl sulfate (MNXM1104555; chebi:58339), C10H11N5O13P2S, charge -4, SMILES NC1=NC=NC2=C1N=CN2[C@@H]1O[C@H](COP(=O)([O-])OS(=O)(=O)[O-])[C@@H](OP(=O)([O-])[O-])[C@H]1O
- choline (MNXM90; chebi:15354), C5H14NO, charge 1, SMILES C[N+](C)(C)CCO

The same reaction in each source database:
- KEGG: 3'-Phosphoadenylyl sulfate + Choline <=> Adenosine 3',5'-bisphosphate + Choline sulfate
- MetaCyc: 3'-phosphoadenylyl-sulfate + choline => adenosine 3',5'-bisphosphate + choline sulfate + H+
- Rhea: choline + 3'-phosphoadenylyl sulfate = choline sulfate + adenosine 3',5'-bisphosphate + H(+)
- ModelSEED: 3-phosphoadenylylsulfate + Choline = Adenosine 3-5-bisphosphate + H+ + Choline sulfate

Names: 3'-phosphoadenylyl-sulfate:choline sulfotransferase; 3'-Phosphoadenylylsulfate:choline sulfotransferase; R01027; choline sulfotransferase; choline sulphokinase
EC numbers: 2.8.2.6 (choline sulfotransferase)
Source identifiers: KEGG R01027, MetaCyc CHOLINE-SULFOTRANSFERASE-RXN, Rhea 21984, ModelSEED rxn00755
MetaNetX MNXR106795
